MNXR148944: enoyl-[acyl-carrier-protein] reductase (NADPH, Re-specific)

Reaction: NADH + trans-Dodec-2-enoyl-[acp] = Dodecanoyl-[acyl-carrier protein] + NAD(+)
Not balanced or not checked.
EC numbers: 1.3.1.39 (enoyl-[acyl-carrier-protein] reductase (NADPH, Re-specific)); 1.3.1.9 (enoyl-[acyl-carrier-protein] reductase (NADH))

The same reaction in each source database:
- SABIO-RK 4380: NAD+ + Dodecanoyl-[acyl-carrier protein] = NADH + H+ + trans-Dodec-2-enoyl-[acp]
